microRNA: mmu-miR-125a-5p
Species: Mus musculus
Database: miRTarBase
Content: experimentally tested microRNA to target interactions; genes are those of the organism named

Repressed targets with strong evidence (13):
- Cbx7 (chromobox 7): ChIP-seq, Luciferase reporter assay; PMID 22226354
- Hif1an (hypoxia-inducible factor 1, alpha subunit inhibitor): Luciferase reporter assay (site AUACCUUUCAUCCACCUCAGGGC, UUUGAAAAUAUCUACCUCAGGGU); HITS-CLIP, Luciferase reporter assay (site UCAGGGUGUGUGUGUGUGUGU); PMID 27074047, 23142080
- Ifng (interferon gamma): Luciferase reporter assay, qRT-PCR, Western blot; PMID 25963922
- Il13 (interleukin 13): Luciferase reporter assay, qRT-PCR, Western blot; PMID 25963922
- Ppp1ca (protein phosphatase 1 catalytic subunit alpha): Flow, Luciferase reporter assay, qRT-PCR; PMID 23012470
- Ppp2ca (protein phosphatase 2 (formerly 2A), catalytic subunit, alpha isoform): Flow, Luciferase reporter assay, qRT-PCR; PMID 23012470
- Ptpn18 (protein tyrosine phosphatase, non-receptor type 18): Flow, Luciferase reporter assay, qRT-PCR; PMID 23012470
- Ptpn7 (protein tyrosine phosphatase, non-receptor type 7): Flow, Luciferase reporter assay, qRT-PCR; PMID 23012470
- Stat3 (signal transducer and activator of transcription 3): Luciferase reporter assay, qRT-PCR, Western blot; PMID 25963922
- Tnfrsf1b (tumor necrosis factor receptor superfamily, member 1b): Luciferase reporter assay, Microarray, qRT-PCR, Western blotting (site ACGCCUUCCUUCAGGGAAUCUCAGGGA); PMID 33907416
- Traf6 (TNF receptor-associated factor 6): Microarray, qRT-PCR, Western blot; PMID 24576954
- Uvrag (UV radiation resistance associated gene): Luciferase reporter assay, qRT-PCR, Western blot; PMID 25946189
- Vsir (V-set immunoregulatory receptor): Luciferase reporter assay, Western blot; PMID 22751012

Weak evidence from HITS-CLIP, PMID 21258322 (8):
- Aph1c (aph1 homolog C, gamma secretase subunit)
- Dqx1 (DEAQ RNA-dependent ATPase)
- Gm14137 (predicted gene 14137)
- Il1rn (interleukin 1 receptor antagonist)
- Jmy (junction-mediating and regulatory protein)
- Lars2 (leucyl-tRNA synthetase, mitochondrial)
- Stat1 (signal transducer and activator of transcription 1)
- Wdr25 (WD repeat domain 25)

Weak evidence from HITS-CLIP, PMID 23597149 (1):
Madd

Weak evidence from HITS-CLIP, PMID 25083871 (7):
- Mgat4a (mannoside acetylglucosaminyltransferase 4, isoenzyme A)
- Foxk1 (forkhead box K1)
- Mtf1 (metal response element binding transcription factor 1)
- Snrnp40 (small nuclear ribonucleoprotein 40 (U5))
- Trim71 (tripartite motif-containing 71)
- Antxr2 (anthrax toxin receptor 2)
- Tspan12 (tetraspanin 12)
